Target: IGSF8
Organism: Homo sapiens
Identifier: Q969P0
Protein name: Immunoglobulin superfamily member 8

Regulation collected from pathway and interaction resources:
1. CD9 (CD9 antigen) activates IGSF8 [BioGRID, HINT, HPRD, Wang; PMID 11504738, 23289620, 30833792, 33961781]
2. IL17RC (Interleukin-17 receptor C) acts on IGSF8 [Cellinker; PMID 32589946]
3. Binding partners, no direction known: CD81 [BioGRID, HPRD; PMID 11673522]; KRTAP10-7 [HuRI, IntAct; PMID 25416956, 32296183]; KRTAP10-8 [HuRI, IntAct; PMID 25416956, 32296183]

Intercellular roles and location: adhesion, cell adhesion, cell surface, intracellular, plasma membrane, plasma membrane transmembrane, receptor, transmembrane, transmembrane predicted